EC 2.7.4.25: (d)CMP kinase (part 2 of 2)

Reaction catalysed:
- CMP + ATP = CDP + ADP
- dCMP + ATP = dCDP + ADP
Other names: dCMP kinase; deoxycytidine monophosphokinase; deoxycytidylate kinase
Comments:
- The prokaryotic cytidine monophosphate kinase specifically phosphorylates CMP (or dCMP), using ATP as the preferred phosphoryl donor.
- Unlike EC 2.7.4.14, a eukaryotic enzyme that phosphorylates UMP and CMP with similar efficiency, the prokaryotic enzyme phosphorylates UMP with very low rates, and this function is catalyzed in prokaryotes by EC 2.7.4.22.
- The enzyme phosphorylates dCMP nearly as well as it does CMP.
Class: Transferases (EC 2.-.-.-) > Transferring phosphorus-containing groups (EC 2.7.-.-) > Phosphotransferases with a phosphate group as acceptor (EC 2.7.4.-)
Rhea reactions: CMP + ATP = CDP + ADP (RHEA:11600); dCMP + ATP = dCDP + ADP (RHEA:25094)
Pathways recorded on its proteins:
- Cofactor biosynthesis; (R)-pantothenate biosynthesis; (R)-pantothenate from (R)-pantoate and beta-alanine (27)

- Methylococcus capsulatus (strain ATCC 33009 / NCIMB 11132 / Bath): cmk (Q608S6)
- Mycobacterium avium (strain 104): cmk (A0QH60)
- Mycobacterium bovis (strain ATCC BAA-935 / AF2122/97): cmk (P63804)
- Mycobacterium bovis (strain BCG / Pasteur 1173P2): cmk (A1KJC9)
- Mycobacterium bovis (strain BCG / Tokyo 172 / ATCC 35737 / TMC 1019): cmk (C1ANY5)
- Mycobacterium leprae (strain Br4923): cmk (B8ZRI2)
- Mycobacterium leprae (strain TN): cmk (Q49885)
- Mycobacterium tuberculosis (strain ATCC 25177 / H37Ra): cmk (A5U371)
- Mycobacterium tuberculosis (strain ATCC 25618 / H37Rv): cmk (P9WPA9)
- Mycobacterium tuberculosis (strain CDC 1551 / Oshkosh): cmk (P9WPA8)
- Mycolicibacterium paratuberculosis (strain ATCC BAA-968 / K-10) (Mycobacterium paratuberculosis): cmk (Q740D7)
- Mycoplasma capricolum subsp. capricolum (strain California kid / ATCC 27343 / NCTC 10154): cmk (Q2SRR6)
- Mycoplasma mycoides subsp. mycoides SC (strain CCUG 32753 / NCTC 10114 / PG1): cmk (Q6MTJ7)
- Mycoplasmoides gallisepticum (strain R(low / passage 15 / clone 2)) (Mycoplasma gallisepticum): cmk (Q7NBV1)
- Mycoplasmoides genitalium (strain ATCC 33530 / DSM 19775 / NCTC 10195 / G37) (Mycoplasma genitalium): cmk (P47572)
- Mycoplasmoides pneumoniae (strain ATCC 29342 / M129 / Subtype 1) (Mycoplasma pneumoniae): cmk (P75308)
- Mycoplasmopsis agalactiae (strain NCTC 10123 / CIP 59.7 / PG2) (Mycoplasma agalactiae): cmk (A5IZG6)
- Mycoplasmopsis pulmonis (strain UAB CTIP) (Mycoplasma pulmonis): cmk (Q98RC0)
- Mycoplasmopsis synoviae (strain 53) (Mycoplasma synoviae): cmk (Q4A6Q8)
- Natronomonas pharaonis (strain ATCC 35678 / DSM 2160 / CIP 103997 / JCM 8858 / NBRC 14720 / NCIMB 2260 / Gabara) (Halobacterium pharaonis): cmk (Q3IMV8)
- Neisseria gonorrhoeae (strain ATCC 700825 / FA 1090): cmk (Q5F904)
- Neisseria meningitidis serogroup A / serotype 4A (strain DSM 15465 / Z2491): cmk (P57064)
- Neisseria meningitidis serogroup B (strain ATCC BAA-335 / MC58): cmk (P57065)
- Neisseria meningitidis serogroup C / serotype 2a (strain ATCC 700532 / DSM 15464 / FAM18): cmk (A1KUC8)
- Nitratidesulfovibrio vulgaris (strain ATCC 29579 / DSM 644 / CCUG 34227 / NCIMB 8303 / VKM B-1760 / Hildenborough) (Desulfovibrio vulgaris): cmk (Q72DA1)
- Nitratidesulfovibrio vulgaris (strain DP4) (Desulfovibrio vulgaris): cmk (A1VEW5)
- Nitrobacter hamburgensis (strain DSM 10229 / NCIMB 13809 / X14): cmk (Q1QRT2)
- Nitrobacter winogradskyi (strain ATCC 25391 / DSM 10237 / CIP 104748 / NCIMB 11846 / Nb-255): cmk (Q3SW65)
- Nitrosococcus oceani (strain ATCC 19707 / BCRC 17464 / JCM 30415 / NCIMB 11848 / C-107): cmk (Q3JEN4)
- Nitrosomonas europaea (strain ATCC 19718 / CIP 103999 / KCTC 2705 / NBRC 14298): cmk (Q82TD5)
- Nitrosomonas eutropha (strain DSM 101675 / C91 / Nm57): cmk (Q0AIZ4)
- Nocardia farcinica (strain IFM 10152): cmk (Q5YY83)
- Nostoc sp. (strain PCC 7120 / SAG 25.82 / UTEX 2576): panC/cmk (Q8YSZ3)
- Oceanobacillus iheyensis (strain DSM 14371 / CIP 107618 / JCM 11309 / KCTC 3954 / HTE831): cmk (Q8CXF5)
- Oleidesulfovibrio alaskensis (strain ATCC BAA-1058 / DSM 17464 / G20) (Desulfovibrio alaskensis): cmk (Q311Z5)
- Onion yellows phytoplasma (strain OY-M): cmk (Q6YQY4)
- Parabacteroides distasonis (strain ATCC 8503 / DSM 20701 / CIP 104284 / JCM 5825 / NCTC 11152): cmk (A6LIB2)
- Paraburkholderia phymatum (strain DSM 17167 / CIP 108236 / LMG 21445 / STM815) (Burkholderia phymatum): cmk (B2JF05)
- Paraburkholderia phytofirmans (strain DSM 17436 / LMG 22146 / PsJN) (Burkholderia phytofirmans): cmk (B2T629)
- Paraburkholderia xenovorans (strain LB400): cmk (Q13VC3)
- Paramagnetospirillum magneticum (strain ATCC 700264 / AMB-1) (Magnetospirillum magneticum): cmk (Q2VZA9)
- Parasynechococcus marenigrum (strain WH8102): panC/cmk (Q7U4P0)
- Pasteurella multocida (strain Pm70): cmk (P57875)
- Pectobacterium atrosepticum (strain SCRI 1043 / ATCC BAA-672) (Erwinia carotovora subsp. atroseptica): cmk (Q6D402)
- Pectobacterium carotovorum subsp. carotovorum (strain PC1): cmk (C6DF66)
- Pediococcus pentosaceus (strain ATCC 25745 / CCUG 21536 / LMG 10740 / 183-1w): cmk (Q03F87)
- Pelodictyon phaeoclathratiforme (strain DSM 5477 / BU-1): cmk (B4SCU3)
- Pelotomaculum thermopropionicum (strain DSM 13744 / JCM 10971 / SI): cmk (A5D1V4)
- Phocaeicola vulgatus (strain ATCC 8482 / DSM 1447 / JCM 5826 / CCUG 4940 / NBRC 14291 / NCTC 11154) (Bacteroides vulgatus): cmk (A6L1P6)
- Photobacterium profundum (strain SS9): cmk (Q6LPE2)
- Photorhabdus laumondii subsp. laumondii (strain DSM 15139 / CIP 105565 / TT01) (Photorhabdus luminescens subsp. laumondii): cmk (Q7N6D4)
- Phytoplasma australiense: cmk (B1VAZ2)
- Phytoplasma mali (strain AT): cmk (B3R0E5)
- Polynucleobacter asymbioticus (strain DSM 18221 / CIP 109841 / QLW-P1DMWA-1) (Polynucleobacter necessarius subsp. asymbioticus): cmk (A4SW55)
- Polynucleobacter necessarius subsp. necessarius (strain STIR1): cmk (B1XVQ2)
- Porphyromonas gingivalis (strain ATCC 33277 / DSM 20709 / CIP 103683 / JCM 12257 / NCTC 11834 / 2561): cmk (B2RIH0)
- Porphyromonas gingivalis (strain ATCC BAA-308 / W83): cmk (Q7MWK7)
- Prochlorococcus marinus (strain AS9601): panC/cmk (A2BTH1)
- Prochlorococcus marinus (strain MIT 9215): panC/cmk (A8G795)
- Prochlorococcus marinus (strain MIT 9301): panC/cmk (A3PF80)
- Prochlorococcus marinus (strain MIT 9303): panC/cmk (A2CBX2)
- Prochlorococcus marinus (strain MIT 9312): panC/cmk (Q318F2)
- Prochlorococcus marinus (strain MIT 9313): panC/cmk (Q7V583)
- Prochlorococcus marinus (strain NATL1A): panC/cmk (A2C536)
- Prochlorococcus marinus (strain NATL2A): panC/cmk (Q46IM3)
- Prochlorococcus marinus (strain SARG / CCMP1375 / SS120): panC/cmk (Q7V9S8)
- Prochlorococcus marinus subsp. pastoris (strain CCMP1986 / NIES-2087 / MED4): panC/cmk (Q7UZR6)
- Proteus mirabilis (strain HI4320): cmk (B4ET26)
- Protochlamydia amoebophila (strain UWE25): cmk (Q6MEF6)
- Pseudomonas aeruginosa (strain ATCC 15692 / DSM 22644 / CIP 104116 / JCM 14847 / LMG 12228 / 1C / PRS 101 / PAO1): cmk (Q9HZ70)
- Pseudomonas aeruginosa (strain LESB58): cmk (B7VAL6)
- Pseudomonas aeruginosa (strain UCBPP-PA14): cmk (Q02PW9)
- Pseudomonas entomophila (strain DSM 28517 / CCUG 61470 / CECT 7985 / L48): cmk (Q1ID99)
- Pseudomonas fluorescens (strain ATCC BAA-477 / NRRL B-23932 / Pf-5): cmk (Q4K8N2)
- Pseudomonas fluorescens (strain Pf0-1): cmk (Q3K8U4)
- Pseudomonas fluorescens (strain SBW25): cmk (C3K6J9)
- Pseudomonas paraeruginosa (strain DSM 24068 / PA7) (Pseudomonas aeruginosa (strain PA7)): cmk (A6V2R2)
- Pseudomonas putida (strain ATCC 47054 / DSM 6125 / CFBP 8728 / NCIMB 11950 / KT2440): cmk (Q88M04)
- Pseudomonas putida (strain GB-1): cmk (B0KTY0)
- Pseudomonas putida (strain W619): cmk (B1J5H0)
- Pseudomonas savastanoi pv. phaseolicola (strain 1448A / Race 6) (Pseudomonas syringae pv. phaseolicola (strain 1448A / Race 6)): cmk (Q48FN1)
- Pseudomonas syringae pv. syringae (strain B728a): cmk (Q4ZQ97)
- Pseudomonas syringae pv. tomato (strain ATCC BAA-871 / DC3000): cmk (Q885T2)
- Pseudothermotoga lettingae (strain ATCC BAA-301 / DSM 14385 / NBRC 107922 / TMO) (Thermotoga lettingae): cmk (A8F7R9)
- Pyrobaculum aerophilum (strain ATCC 51768 / DSM 7523 / JCM 9630 / CIP 104966 / NBRC 100827 / IM2): cmk (Q8ZTJ1)
- Pyrobaculum arsenaticum (strain DSM 13514 / JCM 11321 / PZ6): cmk (A4WKL0)
- Pyrobaculum calidifontis (strain DSM 21063 / JCM 11548 / VA1): cmk (A3MV67)
- Pyrobaculum islandicum (strain DSM 4184 / JCM 9189 / GEO3): cmk (A1RRJ5)
- Pyrobaculum neutrophilum (strain DSM 2338 / JCM 9278 / NBRC 100436 / V24Sta) (Thermoproteus neutrophilus): cmk (B1YAJ8)
- Pyrococcus abyssi (strain GE5 / Orsay): cmk (Q9UZJ6)
- Pyrococcus furiosus (strain ATCC 43587 / DSM 3638 / JCM 8422 / Vc1): cmk (Q8U2L4)
- Pyrococcus horikoshii (strain ATCC 700860 / DSM 12428 / JCM 9974 / NBRC 100139 / OT-3): cmk (O58988)
- Ralstonia nicotianae (strain ATCC BAA-1114 / GMI1000) (Ralstonia solanacearum): cmk (Q8Y0Y5)
- Ralstonia pickettii (strain 12J): cmk (B2U887)
- Rhizobium meliloti (strain 1021) (Ensifer meliloti) (Sinorhizobium meliloti): cmk (Q92SV4)
- Rhodococcus jostii (strain RHA1): cmk (Q0SI81)
- Rhodococcus opacus (strain B4): cmk (C1ASX3)
- Rhodopirellula baltica (strain DSM 10527 / NCIMB 13988 / SH1): cmk (Q7UEW6)
- Rhodopseudomonas palustris (strain ATCC BAA-98 / CGA009): cmk (Q6NDP2)
- Rhodopseudomonas palustris (strain BisA53): cmk (Q07UH9)
- Rhodopseudomonas palustris (strain BisB18): cmk (Q21CB3)
- Rhodopseudomonas palustris (strain BisB5): cmk (Q13EQ8)
- Rhodopseudomonas palustris (strain HaA2): cmk (Q2J2F8)
- Rhodopseudomonas palustris (strain TIE-1): cmk (B3Q5Z9)
- Rhodospirillum rubrum (strain ATCC 11170 / ATH 1.1.1 / DSM 467 / LMG 4362 / NCIMB 8255 / S1): cmk (Q2RXP6)
- Rickettsia africae (strain ESF-5): cmk (C3PNP6)
- Rickettsia akari (strain Hartford): cmk (A8GNZ6)
- Rickettsia bellii (strain OSU 85-389): cmk (A8GX62)
- Rickettsia bellii (strain RML369-C): cmk (Q1RJH0)
- Rickettsia canadensis (strain McKiel): cmk (A8EYM7)
- Rickettsia conorii (strain ATCC VR-613 / Malish 7): cmk (Q92HM3)
- Rickettsia felis (strain ATCC VR-1525 / URRWXCal2) (Rickettsia azadi): cmk (Q4ULF2)
- Rickettsia peacockii (strain Rustic): cmk (C4K1D2)
- Rickettsia prowazekii (strain Madrid E): cmk (Q9ZD27)
- Rickettsia rickettsii (strain Iowa): cmk (B0BXZ0)
- Rickettsia rickettsii (strain Sheila Smith): cmk (A8GSH6)
- Rickettsia typhi (strain ATCC VR-144 / Wilmington): cmk (Q68WL3)
- Roseiflexus castenholzii (strain DSM 13941 / HLO8): cmk (A7NHN1)
- Saccharolobus islandicus (strain L.S.2.15 / Lassen #1) (Sulfolobus islandicus): cmk (C3MQ86)
- Saccharolobus islandicus (strain M.14.25 / Kamchatka #1) (Sulfolobus islandicus): cmk (C3MVX8)
- Saccharolobus islandicus (strain M.16.27) (Sulfolobus islandicus): cmk (C3N5V4)
- Saccharolobus islandicus (strain M.16.4 / Kamchatka #3) (Sulfolobus islandicus): cmk (C4KHI3)
- Saccharolobus islandicus (strain Y.G.57.14 / Yellowstone #1) (Sulfolobus islandicus): cmk (C3NEH0)
- Saccharolobus islandicus (strain Y.N.15.51 / Yellowstone #2) (Sulfolobus islandicus): cmk (C3NH82)
- Saccharolobus solfataricus (strain ATCC 35092 / DSM 1617 / JCM 11322 / P2) (Sulfolobus solfataricus): cmk (Q9UX81)
- Saccharophagus degradans (strain 2-40 / ATCC 43961 / DSM 17024): cmk (Q21IS9)
- Salinibacter ruber (strain DSM 13855 / M31): cmk (Q2S1M6)
- Salmonella agona (strain SL483): cmk (B5F163)
- Salmonella arizonae (strain ATCC BAA-731 / CDC346-86 / RSK2980): cmk (A9MHX2)
- Salmonella choleraesuis (strain SC-B67): cmk (Q57R21)
- Salmonella dublin (strain CT_02021853): cmk (B5FQ53)
- Salmonella enteritidis PT4 (strain P125109): cmk (B5QZB4)
- Salmonella gallinarum (strain 287/91 / NCTC 13346): cmk (B5R8J7)
- Salmonella heidelberg (strain SL476): cmk (B4TD40)
- Salmonella newport (strain SL254): cmk (B4T144)
- Salmonella paratyphi A (strain AKU_12601): cmk (B5BBP7)
- Salmonella paratyphi A (strain ATCC 9150 / SARB42): cmk (Q5PGG7)
- Salmonella paratyphi B (strain ATCC BAA-1250 / SPB7): cmk (A9N7V4)
- Salmonella paratyphi C (strain RKS4594): cmk (C0PXU6)
- Salmonella schwarzengrund (strain CVM19633): cmk (B4TRU1)
- Salmonella typhi: cmk (Q8Z803)
- Salmonella typhimurium (strain LT2 / SGSC1412 / ATCC 700720): cmk (Q8ZQC4)
- Serratia proteamaculans (strain 568): cmk (A8GCH2)
- Shewanella amazonensis (strain ATCC BAA-1098 / SB2B): cmk (A1S6D4)
- Shewanella baltica (strain OS155 / ATCC BAA-1091): cmk (A3D4A7)
- Shewanella baltica (strain OS185): cmk (A6WNM9)
- Shewanella baltica (strain OS195): cmk (A9L2X6)
- Shewanella baltica (strain OS223): cmk (B8EA96)
- Shewanella denitrificans (strain OS217 / ATCC BAA-1090 / DSM 15013): cmk (Q12NE0)
- Shewanella frigidimarina (strain NCIMB 400): cmk (Q081U5)
- Shewanella halifaxensis (strain HAW-EB4): cmk (B0TT44)
- Shewanella loihica (strain ATCC BAA-1088 / PV-4): cmk (A3QEC1)
- Shewanella oneidensis (strain ATCC 700550 / JCM 31522 / CIP 106686 / LMG 19005 / NCIMB 14063 / MR-1): cmk (Q8EEH9)
- Shewanella pealeana (strain ATCC 700345 / ANG-SQ1): cmk (A8H4A5)
- Shewanella piezotolerans (strain WP3 / JCM 13877): cmk (B8CMH3)
- Shewanella putrefaciens (strain CN-32 / ATCC BAA-453): cmk (A4Y731)
- Shewanella sediminis (strain HAW-EB3): cmk (A8FVN5)
- Shewanella sp. (strain ANA-3): cmk (A0KWN8)
- Shewanella sp. (strain MR-4): cmk (Q0HIX0)
- Shewanella sp. (strain MR-7): cmk (Q0HV12)
- Shewanella sp. (strain W3-18-1): cmk (A1RJF9)
- Shewanella woodyi (strain ATCC 51908 / MS32): cmk (B1KF48)
- Shigella boydii serotype 18 (strain CDC 3083-94 / BS512): cmk (B2TUH1)
- Shigella boydii serotype 4 (strain Sb227): cmk (Q31YU0)
- Shigella dysenteriae serotype 1 (strain Sd197): cmk (Q32E30)
- Shigella flexneri: cmk (Q83LP1)
- Shigella flexneri serotype 5b (strain 8401): cmk (Q0SX05)
- Shigella sonnei (strain Ss046): cmk (Q3Z3L1)
- Shouchella clausii (strain KSM-K16) (Alkalihalobacillus clausii): cmk (Q5WGU8)
- Sinorhizobium medicae (strain WSM419) (Ensifer medicae): cmk (A6UF45)
- Sodalis glossinidius (strain morsitans): cmk (Q2NUA8)
- Solibacter usitatus (strain Ellin6076): cmk (Q02CZ9)
- Staphylococcus aureus (strain COL): cmk (Q5HFU6)
- Staphylococcus aureus (strain JH1): cmk (A6U1U6)
- Staphylococcus aureus (strain JH9): cmk (A5IT05)
- Staphylococcus aureus (strain MRSA252): cmk (Q6GGT4)
- Staphylococcus aureus (strain MSSA476): cmk (Q6G986)
- Staphylococcus aureus (strain MW2): cmk (P63807)
- Staphylococcus aureus (strain Mu3 / ATCC 700698): cmk (A7X2I6)
- Staphylococcus aureus (strain Mu50 / ATCC 700699): cmk (P63805)
- Staphylococcus aureus (strain N315): cmk (P63806)
- Staphylococcus aureus (strain Newman): cmk (A6QH26)
- Staphylococcus aureus (strain USA300 / TCH1516): cmk (A8Z457)
- Staphylococcus aureus (strain bovine RF122 / ET3-1): cmk (Q2YY79)
- Staphylococcus carnosus (strain TM300): cmk (B9DNU7)
- Staphylococcus epidermidis (strain ATCC 12228 / FDA PCI 1200): cmk (Q8CSH5)
- Staphylococcus epidermidis (strain ATCC 35984 / DSM 28319 / BCRC 17069 / CCUG 31568 / BM 3577 / RP62A): cmk (Q5HP68)
- Staphylococcus haemolyticus (strain JCSC1435): cmk (Q4L6I2)
- Staphylococcus saprophyticus subsp. saprophyticus (strain ATCC 15305 / DSM 20229 / NCIMB 8711 / NCTC 7292 / S-41): cmk (Q49XT1)
- Staphylothermus marinus (strain ATCC 43588 / DSM 3639 / JCM 9404 / F1): cmk (A3DND3)
- Stenotrophomonas maltophilia (strain K279a): cmk (B2FNP4)
- Stenotrophomonas maltophilia (strain R551-3): cmk (B4SSV1)
- Streptococcus agalactiae serotype III (strain NEM316): cmk (Q8E4E6)
- Streptococcus agalactiae serotype Ia (strain ATCC 27591 / A909 / CDC SS700): cmk (Q3K0C7)
- Streptococcus agalactiae serotype V (strain ATCC BAA-611 / 2603 V/R): cmk (Q8DYT8)
- Streptococcus equi subsp. equi (strain 4047): cmk (C0M8S8)
- Streptococcus equi subsp. zooepidemicus (strain MGCS10565): cmk (B4U2J8)
- Streptococcus gordonii (strain Challis / ATCC 35105 / BCRC 15272 / CH1 / DL1 / V288): cmk (A8AX10)
- Streptococcus mutans serotype c (strain ATCC 700610 / UA159): cmk (Q8DV23)
- Streptococcus pneumoniae (strain 70585): cmk (C1C8J2)
- Streptococcus pneumoniae (strain ATCC 700669 / Spain 23F-1): cmk (B8ZM16)
- Streptococcus pneumoniae (strain ATCC BAA-255 / R6): cmk (Q8DNY9)
- Streptococcus pneumoniae (strain CGSP14): cmk (B2IRB6)
- Streptococcus pneumoniae (strain Hungary19A-6): cmk (B1ID16)
- Streptococcus pneumoniae (strain JJA): cmk (C1CFI5)
- Streptococcus pneumoniae (strain P1031): cmk (C1CLU8)
- Streptococcus pneumoniae (strain Taiwan19F-14): cmk (C1CSM2)
- Streptococcus pneumoniae serotype 19F (strain G54): cmk (B5E6P3)
- Streptococcus pneumoniae serotype 2 (strain D39 / NCTC 7466): cmk (Q04JF3)
- Streptococcus pneumoniae serotype 4 (strain ATCC BAA-334 / TIGR4): cmk (Q97PK6)
- Streptococcus pyogenes serotype M1: cmk (Q9A0F0)
- Streptococcus pyogenes serotype M12 (strain MGAS2096): cmk (Q1JCH3)
- Streptococcus pyogenes serotype M12 (strain MGAS9429): cmk (Q1JMF1)
- Streptococcus pyogenes serotype M18 (strain MGAS8232): cmk (Q8P1H8)
- Streptococcus pyogenes serotype M2 (strain MGAS10270): cmk (Q1JHJ8)
- Streptococcus pyogenes serotype M28 (strain MGAS6180): cmk (Q48U95)
- Streptococcus pyogenes serotype M3 (strain ATCC BAA-595 / MGAS315): cmk (P0DA38)
- Streptococcus pyogenes serotype M3 (strain SSI-1): cmk (P0DA39)
- Streptococcus pyogenes serotype M4 (strain MGAS10750): cmk (Q1J7B9)
- Streptococcus pyogenes serotype M49 (strain NZ131): cmk (B5XKT7)
- Streptococcus pyogenes serotype M5 (strain Manfredo): cmk (A2RF85)
- Streptococcus pyogenes serotype M6 (strain ATCC BAA-946 / MGAS10394): cmk (Q5XCU3)
- Streptococcus sanguinis (strain SK36): cmk (A3CNZ0)
- Streptococcus suis (strain 05ZYH33): cmk (A4VVU8)
- Streptococcus suis (strain 98HAH33): cmk (A4W254)
- Streptococcus thermophilus (strain ATCC BAA-250 / LMG 18311): cmk (Q5M469)
- Streptococcus thermophilus (strain ATCC BAA-491 / LMD-9): cmk (Q03KI8)
- Streptococcus thermophilus (strain CNRZ 1066): cmk (Q5LZL6)
- Streptococcus uberis (strain ATCC BAA-854 / 0140J): cmk (B9DU39)
- Streptomyces avermitilis (strain ATCC 31267 / DSM 46492 / JCM 5070 / NBRC 14893 / NCIMB 12804 / NRRL 8165 / MA-4680): cmk (Q828Y9)
- Streptomyces coelicolor (strain ATCC BAA-471 / A3(2) / M145): cmk (Q9EWW6)
- Streptomyces griseus subsp. griseus (strain JCM 4626 / CBS 651.72 / NBRC 13350 / KCC S-0626 / ISP 5235): cmk (B1W221)
- Stutzerimonas stutzeri (strain A1501) (Pseudomonas stutzeri): cmk (A4VLZ2)
- Sulfolobus acidocaldarius (strain ATCC 33909 / DSM 639 / JCM 8929 / NBRC 15157 / NCIMB 11770): cmk (O05982)
- Sulfurisphaera tokodaii (strain DSM 16993 / JCM 10545 / NBRC 100140 / 7) (Sulfolobus tokodaii): cmk (Q975K7)
- Symbiobacterium thermophilum (strain DSM 24528 / JCM 14929 / IAM 14863 / T): cmk (Q67NU0)
- Synechococcus elongatus (strain ATCC 33912 / PCC 7942 / FACHB-805) (Anacystis nidulans R2): panC/cmk (Q31P38)
- Synechococcus sp. (strain ATCC 27144 / PCC 6301 / SAUG 1402/1) (Anacystis nidulans): panC/cmk (Q5N530)
- Synechococcus sp. (strain CC9311): panC/cmk (Q0ICW2)
- Synechococcus sp. (strain CC9605): panC/cmk (Q3AMJ0)
- Synechococcus sp. (strain CC9902): panC/cmk (Q3AUV1)
- Synechococcus sp. (strain JA-2-3B'a(2-13)) (Cyanobacteria bacterium Yellowstone B-Prime): panC/cmk (Q2JJ30)
- Synechococcus sp. (strain JA-3-3Ab) (Cyanobacteria bacterium Yellowstone A-Prime): panC/cmk (Q2JRH9)
- Synechococcus sp. (strain RCC307): panC/cmk (A5GVR3)
- Synechococcus sp. (strain WH7803): panC/cmk (A5GIY5)
- Synechocystis sp. (strain ATCC 27184 / PCC 6803 / Kazusa): panC/cmk (Q55074)
- Syntrophobacter fumaroxidans (strain DSM 10017 / MPOB): cmk (A0LK48)
- Syntrophotalea carbinolica (strain DSM 2380 / NBRC 103641 / GraBd1) (Pelobacter carbinolicus): cmk (Q3A3D2)
- Thermococcus kodakarensis (strain ATCC BAA-918 / JCM 12380 / KOD1) (Pyrococcus kodakaraensis (strain KOD1)): cmk (Q5JJE3)
- Thermococcus sibiricus (strain DSM 12597 / MM 739): cmk (C6A187)
- Thermodesulfovibrio yellowstonii (strain ATCC 51303 / DSM 11347 / YP87): cmk (B5YH69)
- Thermoplasma acidophilum (strain ATCC 25905 / DSM 1728 / JCM 9062 / NBRC 15155 / AMRC-C165): cmk (Q9HIT3)
- Thermoplasma volcanium (strain ATCC 51530 / DSM 4299 / JCM 9571 / NBRC 15438 / GSS1): cmk (Q97BV0)
- Thermosipho africanus (strain TCF52B): cmk (B7IE32)
- Thermosipho melanesiensis (strain DSM 12029 / CIP 104789 / BI429): cmk (A6LNG5)
- Thermosynechococcus vestitus (strain NIES-2133 / IAM M-273 / BP-1): panC/cmk (Q8DG73)
- Thermotoga maritima (strain ATCC 43589 / DSM 3109 / JCM 10099 / NBRC 100826 / MSB8): cmk (Q9X1F6)
- Thermotoga neapolitana (strain ATCC 49049 / DSM 4359 / NBRC 107923 / NS-E): cmk (B9K8E3)
- Thermotoga petrophila (strain ATCC BAA-488 / DSM 13995 / JCM 10881 / RKU-1): cmk (A5IME2)
- Thermotoga sp. (strain RQ2): cmk (B1LBI1)
- Thermus thermophilus (strain ATCC 27634 / DSM 579 / HB8): cmk (Q5SL35)
- Thermus thermophilus (strain ATCC BAA-163 / DSM 7039 / HB27): cmk (Q72LH0)
- Treponema pallidum (strain DSM 117211 / Nichols): cmk (O83362)
- Trichodesmium erythraeum (strain IMS101): panC/cmk (Q110U9)
- Trichormus variabilis (strain ATCC 29413 / PCC 7937) (Anabaena variabilis): panC/cmk (Q3MEJ8)
- Ureaplasma parvum serovar 3 (strain ATCC 27815 / 27 / NCTC 11736): cmk (B1AIY1)
- Ureaplasma parvum serovar 3 (strain ATCC 700970): cmk (Q9PQE9)
- Ureaplasma urealyticum serovar 10 (strain ATCC 33699 / Western): cmk (B5ZBF2)
- Vairimorpha ceranae (strain BRL01) (Microsporidian parasite) (Nosema ceranae): NCER_101209 (C4V9G9)
- Vibrio atlanticus (strain LGP32) (Vibrio splendidus (strain Mel32)): cmk (B7VH34)
- Vibrio campbellii (strain ATCC BAA-1116): cmk (A7MUP2)
- Vibrio cholerae serotype O1 (strain ATCC 39315 / El Tor Inaba N16961): cmk (Q9KQT2)
- Vibrio parahaemolyticus serotype O3:K6 (strain RIMD 2210633): cmk (Q87N44)
- Vibrio vulnificus (strain CMCP6): cmk (Q8D8J1)
- Vibrio vulnificus (strain YJ016): cmk (Q7MLX7)
- Xanthobacter versatilis: cmk (A7IEB7)
- Xanthomonas campestris pv. campestris (strain 8004): cmk (Q4UVD7)
- Xanthomonas campestris pv. campestris (strain ATCC 33913 / DSM 3586 / NCPPB 528 / LMG 568 / P 25): cmk (Q8P8P4)
- Xanthomonas campestris pv. campestris (strain B100): cmk (B0RSA3)
- Xanthomonas citri pv. citri (strain 306): cmk (Q8PK76)
- Xanthomonas euvesicatoria pv. vesicatoria (strain 85-10) (Xanthomonas campestris pv. vesicatoria): cmk (Q3BSN5)
- Xanthomonas oryzae pv. oryzae (strain KACC10331 / KXO85): cmk (Q5H0T8)
- Xanthomonas oryzae pv. oryzae (strain MAFF 311018): cmk (Q2P3S3)
- Xanthomonas oryzae pv. oryzae (strain PXO99A): cmk (B2SLH6)
- Xylella fastidiosa (strain 9a5c): cmk (Q9PAQ6)
- Xylella fastidiosa (strain M12): cmk (B0U3S8)
- Xylella fastidiosa (strain M23): cmk (B2I6X2)
- Xylella fastidiosa (strain Temecula1 / ATCC 700964): cmk (Q87BJ6)
- Yersinia enterocolitica serotype O:8 / biotype 1B (strain NCTC 13174 / 8081): cmk (A1JMI5)
- Yersinia pestis: cmk (Q8ZGB3)
- Yersinia pestis (strain Pestoides F): cmk (A4TN17)
- Yersinia pestis bv. Antiqua (strain Angola): cmk (A9R7I3)
- Yersinia pestis bv. Antiqua (strain Antiqua): cmk (Q1CA72)
- Yersinia pestis bv. Antiqua (strain Nepal516): cmk (Q1CGG6)
- Yersinia pseudotuberculosis serotype I (strain IP32953): cmk (Q66CI7)
- Yersinia pseudotuberculosis serotype IB (strain PB1/+): cmk (B2KA24)
- Yersinia pseudotuberculosis serotype O:1b (strain IP 31758): cmk (A7FJW8)
- Yersinia pseudotuberculosis serotype O:3 (strain YPIII): cmk (B1JRD8)
